lacidipine
Rattus norvegicus, Comparative Toxicogenomics Database, MeSH C060285

Effects on cell and tissue processes:
- lacidipine results in decreased regulation of blood pressure, in Cardiovascular System (PMID 9235228)
- lacidipine results in decreased regulation of blood pressure, in Blood Vessels (PMID 1691398)
- lacidipine results in increased regulation of heart rate, in Heart (PMID 1691398)
- lacidipine inhibits the reaction [Calcium results in increased vasoconstriction], in Aorta (PMID 1691398)
